Microphthalmia
KEGG disease H01027
Category: Congenital malformation

Anophthalmia and/or microphthalmia (A/M) can be defined as an absence or reduced size of the globe in the orbit. Anophthalmia refers to complete absence of the globe in the presence of ocular adnexae. Microphthalmia is defined as a globe with a total axial length that is at least two standard deviations below the mean for age. Coloboma, or a defect in the closure of the choroid fissure, is most common ocular malformation associated with microphthalmia. Coloboma is considered to be part of the A/M spectrum. A/M can be isolated, associated other anomalies or part of a well defined syndrome. A/M have complex aetiology with chromosomal, monogenic and environmental causes identified.

[Genes]
  (MCOP2/MCOPCB3) VSX2 (visual system homeobox 2)
  (MCOP4/MCOPCB6) GDF6 (growth differentiation factor 6)
  (MCOP5) MFRP (membrane frizzled-related protein)
  (MCOP6) PRSS56 (serine protease 56)
  (MCOP7/MCOPCB6) GDF3 (growth differentiation factor 3)
  (MCOP8) ALDH1A3 (aldehyde dehydrogenase 1 family member A3)
  (MCOPCB5) SHH (sonic hedgehog signaling molecule)
  (MCOPCB7) ABCB6 (ATP binding cassette subfamily B member 6 (LAN blood group))
  (MCOPCB8) STRA6 (signaling receptor and transporter of retinol STRA6)
  (MCOPCB9) TENM3 (teneurin transmembrane protein 3)
  (MCOPCB10) RBP4 (retinol binding protein 4)
  (MCOPCB11) FZD5 (frizzled class receptor 5)
  (MCOPCB12) PAX6 (paired box 6)
  (MCOPCB13) NHEJ1 (non-homologous end joining factor 1)

[Pathways]
  Wnt signaling pathway (hsa04310)

[Networks]
  HH signaling (nt06501)
  WNT signaling (nt06505)

[Parent group]
  Ocular coloboma

[Subgroups]
  Anophthalmia
  Microphthalmia, isolated (MCOP)
  Microphthalmia with coloboma (MCPCB)

[Classification]
  Human diseases in ICD-11 classification > 20 Developmental anomalies > Structural developmental anomalies primarily affecting one body system > Structural developmental anomalies of the eye, eyelid or lacrimal apparatus > LA10  Structural developmental anomalies of ocular globes
  Pathway-based classification of diseases > Signal transduction > nt06505  WNT signaling
  Pathway-based classification of diseases > Signal transduction > nt06501  HH signaling

[Cross-references]
  ICD-11: LA10.0
  MeSH: D008850
  OMIM: 251600 610093 613094 611040 613517 613704 615113 300345 610092 611638 613703 614497 601186 615145 616428 620731 120200 620968

[References]
  Slavotinek AM. Eye development genes and known syndromes. Mol Genet Metab 104:448-56 (2011) doi:10.1016/j.ymgme.2011.09.029
  Bardakjian TM and Schneider A. The genetics of anophthalmia and microphthalmia. Curr Opin Ophthalmol 22:309-13 (2011) doi:10.1097/ICU.0b013e328349b004
  Verma AS and Fitzpatrick DR. Anophthalmia and microphthalmia. Orphanet J Rare Dis 2:47 (2007) PMID:18039390 [description, gene, environmental factor]
  Bar-Yosef U et al. CHX10 mutations cause non-syndromic microphthalmia/ anophthalmia in Arab and Jewish kindreds. Hum Genet 115:302-9 (2004) PMID:15257456 [MCOP2]
  Asai-Coakwell M et al. Incomplete penetrance and phenotypic variability characterize Gdf6-attributable oculo-skeletal phenotypes. Hum Mol Genet 18:1110-21 (2009) PMID:19129173 [MCOP4]
  Ayala-Ramirez R et al. A new autosomal recessive syndrome consisting of posterior microphthalmos, retinitis pigmentosa, foveoschisis, and optic disc drusen is caused by a MFRP gene mutation. Mol Vis 12:1483-9 (2006) PMID:17167404 [MCOP5]
  Gal A et al. Autosomal-recessive posterior microphthalmos is caused by mutations in PRSS56, a gene encoding a trypsin-like serine protease. Am J Hum Genet 88:382-90 (2011) PMID:21397065 [MCOP6]
  Ye M et al. Mutation of the bone morphogenetic protein GDF3 causes ocular and skeletal anomalies. Hum Mol Genet 19:287-98 (2010) PMID:19864492 [MCOP7 MCOPCB6]
  Fares-Taie L et al. ALDH1A3 mutations cause recessive anophthalmia and microphthalmia. Am J Hum Genet 92:265-70 (2013) PMID:23312594 [MCOP8]
  Ferda Percin E et al. Human microphthalmia associated with mutations in the retinal homeobox gene CHX10. Nat Genet 25:397-401 (2000) PMID:10932181 [MCOPCB3]
  Schimmenti LA et al. Novel mutation in sonic hedgehog in non-syndromic colobomatous microphthalmia. Am J Med Genet A 116A:215-21 (2003) PMID:12503095 [MCOPCB5]
  Wang L et al. ABCB6 mutations cause ocular coloboma. Am J Hum Genet 90:40-8 (2012) PMID:22226084 [MCOPCB7]
  Casey J et al. First implication of STRA6 mutations in isolated anophthalmia, microphthalmia, and coloboma: a new dimension to the STRA6 phenotype. Hum Mutat 32:1417-26 (2011) PMID:21901792 [MCOPCB8]
  Chassaing N et al. Confirmation of TENM3 involvement in autosomal recessive colobomatous microphthalmia. Am J Med Genet A 170:1895-8 (2016) PMID:27103084 [MCOPCB9]
  Chou CM et al. Biochemical Basis for Dominant Inheritance, Variable Penetrance, and Maternal Effects in RBP4 Congenital Eye Disease. Cell 161:634-646 (2015) PMID:25910211 [MCOPCB10]
  Liu C et al. A secreted WNT-ligand-binding domain of FZD5 generated by a frameshift mutation causes autosomal dominant coloboma. Hum Mol Genet 25:1382-91 (2016) PMID:26908622 [MCOPCB11]
  Azuma N et al. Mutations of the PAX6 gene detected in patients with a variety of optic-nerve malformations. Am J Hum Genet 72:1565-70 (2003) PMID:12721955 [MCOPCB12]
  Wormser O et al. IHH enhancer variant within neighboring NHEJ1 intron causes microphthalmia anophthalmia and coloboma. NPJ Genom Med 8:22 (2023) PMID:37580330 [MCOPCB13]
